LCAT: pathway-derived functional interactions
Reactome functional interaction network. Organism: Homo sapiens.

LCAT is acted on by [activation, same complex, shared input] APOA1.
LCAT is acted on by [expression control] HNF4A, SP1, SP3.